Reaction: NADH (MNXM10) + hexanoate (MNXM1653) = (3Z)-hexenal (MNXM734892) + NAD(+) (MNXM8) + H2O (WATER)
Not balanced or not checked.
Compounds:
- NADH (MNXM10; chebi:57945), C21H27N7O14P2, charge -2, SMILES NC(=O)C1=CN([C@@H]2O[C@H](COP(=O)([O-])OP(=O)([O-])OC[C@H]3O[C@@H](N4C=NC5=C4N=CN=C5N)[C@H](O)[C@@H]3O)[C@@H](O)[C@H]2O)C=CC1
- hexanoate (MNXM1653; chebi:17120), C6H11O2, charge -1, SMILES CCCCCC(=O)[O-]
- (3Z)-hexenal (MNXM734892; chebi:23292), C6H10O, charge 0, SMILES CC/C=C\CC=O
- NAD(+) (MNXM8; chebi:57540), C21H26N7O14P2, charge -1, SMILES NC(=O)C1=CC=C[N+]([C@@H]2O[C@H](COP(=O)([O-])OP(=O)([O-])OC[C@H]3O[C@@H](N4C=NC5=C4N=CN=C5N)[C@H](O)[C@@H]3O)[C@@H](O)[C@H]2O)=C1
- H2O (WATER; mnx:WATER), H2O, charge 0, SMILES [H]O[H]

The same reaction in each source database:
- ModelSEED: H2O + NAD + 3-Hexenal = NADH + Hexanoate

Names: aldehyde dehydrogenase [NAD(P)+]; ALDEHYDE-DEHYDROGENASE-NADORNOP+-RXN.c.metaexp.CIS-3-HEXENAL_HEXANOATE_NAD_NADH; ALDH; aldehyde:NAD(P)+ oxidoreductase; aldehyde dehydrogenase [NAD(P)(+)]
EC numbers: 1.2.1.5 (aldehyde dehydrogenase [NAD(P)(+)])
Source identifiers: ModelSEED rxn36397
MetaNetX MNXR181714
